Pregnenolone Carbonitrile (part 1 of 2)
Mus musculus, Comparative Toxicogenomics Database, MeSH D011285

Pregnenolone Carbonitrile results in increased expression of mRNA:
- Aass, Abcd4, Ablim1, Ablim3, Acer2, Acnat2, Aco2, Acox1, Acta2, Adamts14, Adamts15, Adamtsl2, Adarb1, Adcy1, Aen, Ahcy, Akr1d1, Alas1, Aldh4a1, Alkbh1, Ambp, Amn1, Angptl4, Ankib1, Apbb3, Apcs, Apex1, Apoa1, Arhgef26, Arhgef3, Arid5a, Arl4a, Arrb1, Asl, Atad1, Atad3a, Atg14, Atl2, Atp10d, Atp5me, Atp6v0a4, B3galt1, B4galt1, Baiap2, Bcl2l1, Bcor, Bhmt, Bmper, Bnip3, Brix1, Btf3, C3, C4a, Ccdc86, Ccl6, Ccl9, Ccn2, Cct2, Cct3, Cdh15, Cdhr5, Cdip1, Cdk18, Cdkn1a, Cebpb, Cebpd, Cebpzos, Chchd4, Chd1l, Chst15, Clca3a1, Cldn14, Clec9a, Cltb, Clu, Cpb2, Cpne8, Crcp, Crip2, Crp, Crybb3, Csf2rb, Csf2rb2, Csrnp1, Ctps1, Ctsl, Cyb561, Cyb5a, Cyp21a1, Cyp26a1, Cyp27a1, Cyp2c29, Cyp2c53-ps, Cyp2c70, Cyp3a13, D7Ertd143e, Dancr, Ddit4, Ddx21, Ddx27, Dennd2b, Desi2, Dis3, Dlat, Dll1, Dlst, Dnaja3, Dop1a, Dop1b, Dpp9, Drg1, Ndrg1, Dtx4, Dxo, Ebna1bp2, Eef1b2, Efna3, Eif3h, Eif4a1, Eif4ebp3, Elovl3, Elovl6, Enpp6, Epas1, Epb41, Eppk1, Errfi1, Esam, Etnk2, Exosc1, Exosc2, Exosc8, Fabp5, Farp1, Fbf1, Fbxo31, Fga, Fgb, Fgf1, Fgg, Fgl1, Fh1, Fkbp5, Flcn, Flot2, Fn1, Fosl2, Foxo1, Ftsj3, Fuom, Gadd45a (PMID 28903501)
- Gadd45g, Galnt2, Gar1, Gfra1, Gin1, Gja1, Gja4, Glt1d1, Gnl2, Gnl3, Gnmt, Gorasp1, Got1, Gpatch4, Gpc4, Gpcpd1, Grb2, Grn, Grwd1, Gsap, H3f3b, Heatr1, Herpud1, Hif3a, Hmox2, Hp, Hpx, Hspa14, Ifitm2, Ifitm5, Ifnar2, Igfbp1, Igfbp2, Il15ra, Il17ra, Il1r1, Il6ra, Inf2, Inhbb, Insc, Insig2, Ip6k2, Irs2, Itgb3, Itih3, Itih4, Itprip, Jam2, Jun, Junb, Kansl1, Kcnb1, Kdm3b, Klf13, Klhdc10, Klhl3, Lcn2, Leap2, Lgalsl, Litaf, Lpgat1, Lpin1, Lpin2, Lrg1, Lrrc8a, Lsm6, Lurap1l, Mad1l1, Maff, Mal2, Map1lc3b, Map3k15, Map3k5, Map3k6, Map3k8, Marchf6, Mfsd2a, Mir290a, Mir290b, Mir292b, Mir6392, Mocs1, Morc3, Mpnd, Mrap, Mrpl38, Mrps18b, Mrto4, Ms4a8a, Msrb3, Mt1, Mt2, Mtch2, Mug3-ps, Mybbp1a, Myc, Naa25, Ndufaf4, Nedd9, Nifk, Nip7, Nle1, Nlrp12, Nme2, Nmt2, Nnmt, Nob1, Noc3l, Noc4l, Nol9, Nolc1, Nop16, Nop2, Nop56, Nop58, Nopchap1, Npm3, Nr1i2, Nr6a1, Nrbp2, Nrg4, Oat, Obp2a, Odc1, Omd, Oplah, Orm1, Osmr, Pabpc1, Pdcd11, Pdha1, Pdxdc1, Pear1, Pes1, Pfkfb3, Pik3ap1, Pik3c2g, Pim3, Pla2g12a, Pla2g6, Plin4, Pnpla3, Pole4, Polr1a, Polr1b, Por, Ppan, Plpp1, Ppip5k2, Ppp1cc (PMID 28903501)
- Ppp1r15a, Ppp4r4, Pprc1, Pptc7, Prelid3b, Pros1, Ptcd3, Ptges2, Ptgr3, Ptp4a1, Ptpn2, Pusl1, Pwp2, Pxmp4, Qtrt1, Qtrt2, Rad1, Rapgef4, Rarres1, Rasd1, Rasgef1b, Rbbp8, Rbm20, Rcan1, Rce1, Retreg1, Rgs1, Rgs16, Rhbdd2, Riox1, Rlf, Rnf149, Rpl10a, Rpl12, Rpl13, Rpl15, Rpl27a, Rpl3, Rpl36, Rpl36a, Rpl37, Rpp38, Rps12, Rps15a, Rps5, Rps6kc1, Rps9, Rrp12, Rrp1b, Rrp8, Rsph1, Samm50, Scara5, Sebox, Sema6b, Serinc3, Serpina10, Serpina1d, Serpina3f, Serpina3g, Serpina3h, Serpina3i, Serpina3k, Serpina3m, Serpina3n, Sgk1, Sgms1, Sh3bp2, Shb, Shld2, Shroom1, Simc1, Skil, Slc10a2, Slc10a6, Slc11a2, Slc13a5, Slc19a1, Slc25a37, Slc25a47, Slc25a51, Slc35e3, Slc35g1, Slc37a4, Slc38a2, Slc41a1, Slc43a3, Slc45a3, Slc49a3, Smad1, Smc1a, Snhg1, Snhg12, Snhg3, Snhg4, Snhg5, Snhg6, Snora3, Snora41, Snora65, Snord22, Snord96a, Snx10, Soat2, Socs3, Spart, Srrm4, St3gal1, St3gal5, Stam, Stap2, Stim1, Stx18, Stxbp3-ps, Sult1a1, Sult1d1, Susd1, Susd6, Tacc2, Taf1d, Tat, Tbl1xr1, Tbl2, Tbrg4, Tesk2, Tfrc, Tgds, Tgm2, Tha1, Thbd, Thrsp, Timm8a1, Timm9, Timp3, Tiparp, Tkfc, Tma16, Tmem50a, Tmem51, Tmem69, Tmem87b, Tnfrsf1b, Tnip2, Tnk2, Tomm40, Tomm5, Trak2, Trib1, Trim11, Trmt61a (PMID 28903501)
- Trp53inp1, Trp53inp2, Tsku, Ttll8, Ttpal, Ucp2, Ung, Unk, Upp2, Uqcrh, Utp4, Vcam1, Vmp1, Vps37b, Vtn, Wbp1l, Wdr43, Wdr77, Wsb1, Ypel2, Zc3h13, Zfp36, Zfp445, Zfp750, Zfp768, Zfp809, Zfp971, Zkscan7 (PMID 28903501)
- Aacs, Abhd17b, Acot6, Acsm2, Ago1, Aldob, Ankle1, Asf1b, Atp4a, Birc5, Cacna1d, Ca9, Cdc20, Cdc45, Cdca3, Cdca8, Cdk1, Cdkn3, Cenpe, Cenph, Cenpp, Chaf1a, Chtf18, Cnrip1, Cntn5, Colgalt2, Cpxm2, Crybb1, Cyp2c37, Cyp3a44, D17H6S56E-5, Dbndd1, Dcdc2a, Esco2, Exo1, Fanca, Fancg, Fanci, Fbxo44, Foxm1, Gas2l1, Gas2l3, Gas7, Gcc2, Gins2, Gnas, Golph3l, Gpx7, Gsdmcl1, Gsta2, H1f10, Haspin, Herc2, Hoxa2, Incenp, Intu, Itgae, Jaml, Kif13a, Kif20a, Kif22, Kif2c, Kif4, Kifc1, Kntc1, Lancl2, Lipf, Lrtm1, Macroh2a2, Mad2l1, Map9, Mboat1, Mcm5, Saxo6, Mex3b, Miox, Mki67, Mxd3, Ncapd2, Ncapg, Nucks1, Nuf2, Nusap1, Oip5, Or3a1b, Or6c8, Or6p1, Or8b12i, Oscp1, Pcnx2, Pdik1l, Pkmyt1, Plekhh1, Plk1, Poc1a, Ppp1r42, Prox2, Psmc3ip, Psrc1, Rad51, Rad54b, Rasal1, Rpl24, Rps18, Rpsa, Scgb1c1, Sct, Sdc4, Sgo1, Shcbp1, Siglece, Slc2a4, Slc39a5, Smad9, Smoc2, Spc24, Spc25, Sptan1, Stk3, Syn1, Tacc3, Tcf19, Tet1, Timeless, Tmem33, Tor1a, Tpx2, Traip, Ube2c, Vmn1r216, Vmn2r5, Wdr31, Wnk2, Zfp7, Zwilch (PMID 22698814)
- Akr1c14, Asns, Baat, Cxcl1, Cyp1a2, Cyp2a4, Cyp2a5, Cyp2b13, Cyp2j5, Cyp3a57, Cyp3a59, Dbp, G0s2, Gadd45b, Gpt2, Gsr, Il13ra1, Inmt, Mir378c, Pbk, Prg4, Prom1, Saa1, Saa2, Serpina6, Slc25a45, Slc41a2, Slfn9, Steap4, Sulf2, Sult1c2, Sult2a3, Sult2a4, Sult2a5, Zbtb16 (PMID 27413110)
- Abcg5, Ces1d, Ces2a, Cyp3a25, Ephx1, Fads6, Fasn, Hmgcr, Pctp (PMID 20359477)
- Ugt1a1, Ugt1a6a, Ugt1a7c, Ugt1a9, Ugt2a3, Ugt2b34, Ugt2b35 (PMID 19144771)
- Gsta1, Gsta4, Gstm4, Papss2, Sult2a2, Ugt1a5 (PMID 22496397)
- Abcb11, Abcb1a, Abcc2, Abcc3, Slco1a4 (PMID 15456840)
- Aldh1a1, Aldh1a7, Aldh1b1, Aldh8a1 (PMID 17998271)
- Ces1c, Ces1g, Ces2e (PMID 26179144)
- Gstm1, Gstm2, Gstm3 (PMID 18723825)
- Akr1b7, Nr1i3 (PMID 25949234)
- Pck1, Pcsk9 (PMID 38182912)
- Abcb1b (PMID 16819505)
- Abcb1b (PMID 29863087)
- Ces2c (PMID 22429928)
- Cyp24a1 (PMID 15630458)
- Cyp2b10 (PMID 15986414)
- Cyp2c55 (PMID 20371638)
- Cyp3a11 (PMID 15075359)
- CYP3A4 (PMID 38810120)
- Hsd17b6 (PMID 38971454)
- Nqo1 (PMID 17627975)
- Nr0b2 (PMID 22982774)
- Sult2a1 (PMID 15541768)

Pregnenolone Carbonitrile results in decreased expression of mRNA:
- Aacs, Abcb4, Abhd14b, Abtb2, Acaa1b, Acat2, Acbd4, Acbd5, Acot4, Acsl4, Acsl5, Acsm5, Acss2, Acy3, Coq8a, Adck5, Adh1, Adh4, Adh7, Adrb3, Afm, Aifm3, Akap17b, Akr1c14, Akr1c19, Akr1c20, Akr1c6, Aldh3a2, Amt, Anks4b, Aox3, Apol10a, Apol10b, Apol9a, Apol9b, Aqp4, Aqp8, Arhgap29, Arhgef16, Arhgef19, Arrdc3, Arsa, Asb13, Atat1, Atxn7l1, Bcat2, Bche, Bco2, Bdh1, Bivm, Cacnb4, Ca14, Ca3, Cbx2, Cbx4, Cbx8, Cc2d2a, Ccn1, Ccnf, Cd19, Cd22, Cdc14b, Cebpa, Ces1f, Ces2d-ps, Ces2e, Ces3a, Ces3b, Cgn, Chac2, Chaf1a, Chka, Cited2, Cks2, Clec2h, Clic3, Clstn3, Col15a1, Coro2a, Crot, Cutal, Cyp2c38, Cyp2u1, Cyp4a12b, Cyp4v3, Daam1, Dbp, Dcun1d4, Ddah1, Ddc, Depdc7, Derl3, Dexi, Dhdh, Dhrs1, Dlc1, Dsc2, Dsg2, Dsp, Dynll2, E2f2, Echdc3, Eef2k, Eeig1, Elovl5, Enho, Epha1, Ero1b, Etl4, Exph5, Faah, Fabp1, Fads2, Fads3, Fahd1, Fam149a, Fam20c, Fbxo21, Fdft1, Fdps, Fdx1, Fgfr4, Fgfrl1, Fign, Fkbp14, Fmo4, Fn3k, Fst, G0s2, Gale, Gamt, Gbp10, Gbp11, Gbp6, Gclc, Ggact, Ghr, Gjb4, Gnpda1, Gpam, Gpd1, Gpr137b-ps, Grb7, Grpel2, Gstt2, Gulo, H2bc21, H2-K2, H2-Q5, Hao2 (PMID 28903501)
- Hectd2, Hes6, Hgfac, Hhex, Hmgcs2, Hsd17b13, Hsd3b2, Hsd3b3, Hsd3b5, Hsf4, Idh2, Igfals, Ihh, Ikbke, Il1rap, Il22ra1, Inhbe, Inmt, Insig1, Irf5, Izumo4, Kank1, Kank2, Kantr, Keg1, Khnyn, Kif1b, Klkb1, Krt23, Lad1, Lasp1, Lin7a, Lipg, Lrp2bp, Lrrc3, Lrrc61, Lrrcc1, Lrsam1, Lss, Lzts3, Madd, Malat1, Map3k13, Marcksl1-ps4, Mblac2, Mcc, Mcm10, Mest, Mettl27, Mfhas1, Mgam, Mki67, Mmab, Mmd, Mmp15, Mospd2, Mpdz, Mreg, Msmo1, Mug2, Mup8, Mvd, Mycn, Nab2, Nabp1, Nat8f1, Ncmap, Nectin2, Nek1, Neu1, Nfxl1, Nit2, Nlrp5-ps, Npc1, Nr1d1, Nr2f2, Nr3c2, Nrep, Nsmf, Nt5e, Nudt7, Nxpe2, Oasl1, Ociad2, Osbpl8, Otud7b, P2ry4, Pacc1, Padi4, Pbld1, Pbld2, Pcbp4, Pcp4l1, Pcsk9, Pctp, Pde4d, Pde9a, Per2, Per3, Pex26, Pgap1, Phka2, Pias3, Pik3c2b, Pklr, Plcg1, Plekhh3, Plk2, Plpp5, Plxna2, Pon1, Ppara, Ppargc1a, Ppl, Ppp1r3c, Ppp2r5a, Prkaa2, Prkd3, Prlr, Psen2, Psmb8, Ptk2b, Ptms, Ptprd, Pxylp1, Rab23, Rab36, Rad9a, Ralgps2, Rarres2, Rassf4, Rassf6, Rassf7, Rdh16, Rdh9, Relb, Rhod, Rida, Rnf152, Rnf181, Rnf39, Rnf43, Rorc, Rps6ka1, Rufy3, Sc5d, Sdr39u1, Sec14l2, Sel1l3, Septin11 (PMID 28903501)
- Serpina9, Serpinb8, Sertad3, Sgk2, Siae, Slc16a11, Slc17a4, Slc17a9, Slc18b1, Slc19a2, Slc22a26, Slc22a28, Slc22a30, Slc22a7, Slc36a1, Slc46a3, Slc6a6, Snx30, Snx32, Sord, Sphk2, Srebf1, Ssbp3, Stard4, Steap3, Stx2, Sucnr1, Svip, Taok3, Tbc1d10a, Tbc1d16, Tbl1x, Tbx3, Tcea3, Tec, Tef, Tgm1, Tjp3, Tlr3, Tm4sf4, Tmem25, Tmem63b, Tmt1b, Tnfaip2, Tob1, Tomm40l, Tppp, Tprkb, Trim2, Tsc22d1, Tspyl2, Tstd1, Ttbk1, Ttc36, Ttl, Ugt2b36, Ugt2b5, Uox, Usp18, Vamp1, Vldlr, Zbp1, Zbtb18, Zbtb7b, Zc2hc1c, Zfp395, Zfp467, Zfp760, Zfp862-ps, Zfpm1, Zfyve1 (PMID 28903501)
- Abca8a, Acot3, Adhfe1, Afp, Aldh1l1, Aldh6a1, Apol7a, Bmal1, Cyp2b9, Cyp2c23, Cyp2c40, Cyp2c54, Cyp2c67, Cyp2c69, Cyp2c70, Cyp2f2, Cyp4a31, Cyp4a32, Cyp4f13, Ephx2, Etnppl, Fmo1, Gsta4, Hsd17b11, Igfbp2, Irs2, Mbl2, Mup1, Mup10, Mup12, Mup13, Mup16, Mup19, Mup2, Mup7, Mup9, Npas2, Nr1i3, Osgin1, Prok1, Qpct, Serpinb1a, Slc17a2, Slc17a3, Slc27a5, Slc2a2, Slc30a10, Slc44a3, Slc4a4, Suox, Tdo2, Ugt3a1, Ugt3a2, Zim1 (PMID 27413110)
- Acod1, Alox5, Asprv1, Atf3, Bcl2a1b, Bcl2a1c, Camsap2, Ccl2, Ch25h, Chil3, Ciita, Clec4d, Cpeb2, Crybb3, Egr2, Elfn1, Elovl7, Emb, Emilin2, Entrep1, Fam78b, Fgf21, Fos, Fxyd5, Fzd3, Glipr2, Hspa1b, Ier3, Ifitm6, Igfbp1, Il1b, Il1rn, Il6, Lilrb4a, Ly6d, Mme, Mmp9, Ms4a6d, N4bp1, Nppa, Nr4a1, Pf4, Plaur, Rab30, S100a8, S100a9, Samsn1, Slc22a6, Syngr1, Trps1 (PMID 22698814)
- Acsl1, Cyp4a10, Cyp4f14, Nr0b2 (PMID 20359477)
- Slco1a1, Slco1b2, Slco2a1, Slco2b1 (PMID 15919853)
- Cd36, G6pc1, Plin5 (PMID 38182912)
- Apoa2, F12 (PMID 38810120)
- Cyp26a1, Lrat (PMID 38971454)
- Gstm5, Mgst3 (PMID 18723825)
- Syn1, Syp (PMID 27413119)
- Aadac (PMID 22429928)
- Cyp4a14 (PMID 17627975)
- Cyp7a1 (PMID 15629111)

Pregnenolone Carbonitrile results in increased expression of protein:
- Ankrd1, Ccn1, Ccn2, Ccna1, Ccnd1, Pcna (PMID 38734220)
- Abcc3, Cyp2b10, Cyp3a11, Slco1a4 (PMID 15986414)
- Abcb1b (PMID 16819505)
- Ces1d (PMID 26179144)
- Hsd17b6 (PMID 38971454)
- Nr1i2 (PMID 19433268)

Pregnenolone Carbonitrile results in increased activity of protein:
- Nfe2l2 (PMID 30114225)
- Nr1i2 (PMID 12370413)
- Nr1i3 (PMID 23850985)

Pregnenolone Carbonitrile affects the expression of mRNA:
- Abcc4, Cyp2b10 (PMID 31388680)

Pregnenolone Carbonitrile affects the methylation of promoter:
- Cyp3a11 (PMID 31388680)

Pregnenolone Carbonitrile results in decreased expression of protein:
- Lrat (PMID 38971454)

Pregnenolone Carbonitrile results in decreased activity of protein:
- Stat5b (PMID 30114225)

Interactions in context:
- NR1I2 protein promotes the reaction [Pregnenolone Carbonitrile results in increased expression of AACS mRNA] (PMID 22698814)
- NR1I2 protein affects the reaction [Pregnenolone Carbonitrile results in decreased expression of AADAC mRNA] (PMID 22429928)
- Ketoconazole inhibits the reaction [Pregnenolone Carbonitrile results in increased expression of ABCB1 mRNA] (PMID 16819505)
- Ketoconazole inhibits the reaction [Pregnenolone Carbonitrile results in increased expression of ABCB1 protein] (PMID 16819505)
- NR1I2 gene mutant form inhibits the reaction [Pregnenolone Carbonitrile results in increased expression of ABCB1 mRNA] (PMID 16819505)
- NR1I2 gene mutant form inhibits the reaction [Pregnenolone Carbonitrile results in increased expression of ABCB1 protein] (PMID 16819505)
- Endotoxins inhibits the reaction [Pregnenolone Carbonitrile results in increased expression of ABCB11 mRNA] (PMID 15456840)
- ABCB6 gene mutant form inhibits the reaction [Pregnenolone Carbonitrile results in increased expression of CYP3A11 mRNA] (PMID 25623066)
- Endotoxins inhibits the reaction [Pregnenolone Carbonitrile results in increased expression of ABCC2 mRNA] (PMID 15456840)
- [Pregnenolone Carbonitrile co-treated with NR1I2 protein mutant form] results in increased expression of ABCC2 mRNA (PMID 22496397)
- NR1I2 protein affects the reaction [Pregnenolone Carbonitrile results in increased expression of ABCC3 mRNA] (PMID 22496397)
- [Pregnenolone Carbonitrile binds to NR1I2 protein] which results in increased expression of ABCC3 mRNA (PMID 15833929)
- Pregnenolone Carbonitrile promotes the reaction [NR1I2 protein binds to ABCC3 gene] (PMID 20693526)
- [Pregnenolone Carbonitrile promotes the reaction [NR1I2 protein binds to ABCC3 gene]] which results in increased expression of ABCC3 mRNA (PMID 20693526, 20693526)
- [Pregnenolone Carbonitrile results in increased activity of NR1I2 protein] which results in increased expression of ABCC3 mRNA (PMID 22496397)
- [Lithocholic Acid co-treated with Pregnenolone Carbonitrile] results in increased expression of ABCG5 mRNA (PMID 20359477)
- Pregnenolone Carbonitrile inhibits the reaction [Lithocholic Acid results in decreased expression of ACACA mRNA] (PMID 20359477)
- Pregnenolone Carbonitrile inhibits the reaction [Lithocholic Acid results in decreased expression of ACSL1 mRNA] (PMID 20359477)
- [Phenobarbital co-treated with Pregnenolone Carbonitrile co-treated with Diethylnitrosamine] results in increased expression of AFP mRNA (PMID 33398415)
- NR1I2 protein affects the reaction [Pregnenolone Carbonitrile results in increased expression of AKR1B7 mRNA] (PMID 25949234)
- NR1I2 protein affects the reaction [Pregnenolone Carbonitrile results in increased expression of ALDH1A1 mRNA] (PMID 22496397)
- Pregnenolone Carbonitrile promotes the reaction [NR1I2 protein binds to ALDH1A1 intron] (PMID 20693526)
- [Pregnenolone Carbonitrile promotes the reaction [NR1I2 protein binds to ALDH1A1 intron]] which results in increased expression of ALDH1A1 mRNA (PMID 20693526, 20693526)
- NR1I2 protein affects the reaction [Pregnenolone Carbonitrile results in increased expression of ALDH1A7 mRNA] (PMID 22496397)
- Pregnenolone Carbonitrile deficiency inhibits the reaction [Pregnenolone Carbonitrile results in increased expression of ANKRD1 protein] (PMID 38734220)
- Pregnenolone Carbonitrile inhibits the reaction [Lithocholic Acid results in increased expression of ANXA2 mRNA] (PMID 20359477)
- Pregnenolone Carbonitrile inhibits the reaction [Lithocholic Acid results in increased expression of ANXA3 mRNA] (PMID 20359477)
- Pregnenolone Carbonitrile inhibits the reaction [Lithocholic Acid results in increased expression of ANXA4 mRNA] (PMID 20359477)
- Pregnenolone Carbonitrile inhibits the reaction [Lithocholic Acid results in increased expression of ANXA5 mRNA] (PMID 20359477)
- NR1I2 protein promotes the reaction [Pregnenolone Carbonitrile results in decreased expression of ATF3 mRNA] (PMID 22698814)
- [Phenobarbital co-treated with Pregnenolone Carbonitrile co-treated with Diethylnitrosamine] results in increased expression of AXIN2 mRNA (PMID 33398415)
- [Lithocholic Acid co-treated with Pregnenolone Carbonitrile] results in decreased expression of BAK1 protein (PMID 19433268)
- [Lithocholic Acid co-treated with Pregnenolone Carbonitrile] results in decreased expression of BAX protein (PMID 19433268)
- Pregnenolone Carbonitrile inhibits the reaction [Lithocholic Acid results in increased expression of BCL2L1 mRNA] (PMID 19433268)
- [Phenobarbital co-treated with Pregnenolone Carbonitrile co-treated with Diethylnitrosamine] results in increased expression of BIRC5 mRNA (PMID 33398415)
- [1,4-bis(2-(3,5-dichloropyridyloxy))benzene co-treated with Pregnenolone Carbonitrile] results in increased expression of BRCA1 mRNA (PMID 23626729)
- [1,4-bis(2-(3,5-dichloropyridyloxy))benzene co-treated with Pregnenolone Carbonitrile] results in increased expression of BRCA2 mRNA (PMID 23626729)
- Pregnenolone Carbonitrile inhibits the reaction [Lithocholic Acid results in increased cleavage of CASP3 protein] (PMID 19433268)
- NR1I2 protein promotes the reaction [Pregnenolone Carbonitrile results in decreased expression of CCL2 mRNA] (PMID 22698814)
- [Phenobarbital co-treated with Pregnenolone Carbonitrile co-treated with Diethylnitrosamine] results in increased expression of CCN1 mRNA (PMID 33398415)
- Pregnenolone Carbonitrile deficiency inhibits the reaction [Pregnenolone Carbonitrile results in increased expression of CCN1 protein] (PMID 38734220)
- Pregnenolone Carbonitrile deficiency inhibits the reaction [Pregnenolone Carbonitrile results in increased expression of CCN2 protein] (PMID 38734220)
- Pregnenolone Carbonitrile deficiency inhibits the reaction [Pregnenolone Carbonitrile results in increased expression of CCNA1 protein] (PMID 38734220)
- [1,4-bis(2-(3,5-dichloropyridyloxy))benzene co-treated with Pregnenolone Carbonitrile] results in increased expression of CCNA2 mRNA (PMID 23626729)
- [Phenobarbital co-treated with Pregnenolone Carbonitrile] results in increased expression of CCNA2 mRNA (PMID 23626729)
- [pirinixic acid co-treated with Pregnenolone Carbonitrile] results in increased expression of CCNA2 mRNA (PMID 23626729)
- [Pregnenolone Carbonitrile co-treated with Phenobarbital] results in increased expression of CCNA2 mRNA (PMID 33398415)
- [1,4-bis(2-(3,5-dichloropyridyloxy))benzene co-treated with Pregnenolone Carbonitrile] results in increased expression of CCNB1 mRNA (PMID 23626729)
- [pirinixic acid co-treated with Pregnenolone Carbonitrile] results in increased expression of CCNB1 mRNA (PMID 23626729)
- [1,4-bis(2-(3,5-dichloropyridyloxy))benzene co-treated with Pregnenolone Carbonitrile] results in increased expression of CCNB2 mRNA (PMID 23626729)
- Pregnenolone Carbonitrile deficiency inhibits the reaction [Pregnenolone Carbonitrile results in increased expression of CCND1 protein] (PMID 38734220)
- NR1I2 protein promotes the reaction [Pregnenolone Carbonitrile results in increased expression of CDC20 mRNA] (PMID 22698814)
- NR1I2 protein promotes the reaction [Pregnenolone Carbonitrile results in increased expression of CDK1 mRNA] (PMID 22698814)
- Pregnenolone Carbonitrile inhibits the reaction [Lithocholic Acid results in decreased expression of CES1D mRNA] (PMID 20359477)
- [Lithocholic Acid co-treated with Pregnenolone Carbonitrile] results in increased expression of CES2A mRNA (PMID 20359477)
- NR1I2 protein affects the reaction [Pregnenolone Carbonitrile results in increased expression of CES2A mRNA] (PMID 22429928)
- NR1I2 protein affects the reaction [Pregnenolone Carbonitrile results in increased expression of CES2C mRNA] (PMID 22429928)
- [1,4-bis(2-(3,5-dichloropyridyloxy))benzene co-treated with Pregnenolone Carbonitrile] results in increased expression of CHEK1 mRNA (PMID 23626729)
- [Lithocholic Acid co-treated with Pregnenolone Carbonitrile] results in decreased expression of CHPT1 mRNA (PMID 20359477)
- [1,4-bis(2-(3,5-dichloropyridyloxy))benzene co-treated with Pregnenolone Carbonitrile] results in increased expression of CKS1B mRNA (PMID 23626729)
- Pregnenolone Carbonitrile inhibits the reaction [Lithocholic Acid results in decreased expression of CROT mRNA] (PMID 20359477)
- Pregnenolone Carbonitrile inhibits the reaction [beta-Naphthoflavone results in increased expression of CYP1A1 mRNA] (PMID 28428138)
- Pregnenolone Carbonitrile inhibits the reaction [beta-Naphthoflavone results in increased expression of CYP1A1 protein] (PMID 28428138)
- Pregnenolone Carbonitrile inhibits the reaction [beta-Naphthoflavone results in increased expression of CYP1A2 mRNA] (PMID 28428138)
- Pregnenolone Carbonitrile inhibits the reaction [beta-Naphthoflavone results in increased expression of CYP1B1 mRNA] (PMID 28428138)
- [NR1I2 protein affects the susceptibility to Pregnenolone Carbonitrile] which affects the expression of CYP26B1 mRNA (PMID 38971454)
- [1,4-bis(2-(3,5-dichloropyridyloxy))benzene co-treated with Pregnenolone Carbonitrile] results in increased expression of CYP2B10 mRNA (PMID 23626729)
- [Lithocholic Acid co-treated with Pregnenolone Carbonitrile] results in increased expression of CYP2B10 mRNA (PMID 20359477)
- NR1I2 protein affects the reaction [Pregnenolone Carbonitrile results in increased expression of CYP2B10 mRNA] (PMID 22496397, 25949234, 39718591)
- NR1I2 protein promotes the reaction [Pregnenolone Carbonitrile results in increased expression of CYP2B10 mRNA] (PMID 22698814)
- NR1I3 protein promotes the reaction [[Pregnenolone Carbonitrile co-treated with Lithocholic Acid] results in increased expression of CYP2B10 mRNA] (PMID 19433268)
- [Phenobarbital co-treated with Pregnenolone Carbonitrile] results in increased expression of CYP2B10 mRNA (PMID 23626729, 33398415)
- [Pregnenolone Carbonitrile co-treated with Lithocholic Acid] results in increased expression of CYP2B10 mRNA (PMID 19433268)
- Pregnenolone Carbonitrile promotes the reaction [NR1I2 protein binds to CYP2B10 gene] (PMID 20693526)
- [Pregnenolone Carbonitrile promotes the reaction [NR1I2 protein binds to CYP2B10 gene]] which results in increased expression of CYP2B10 mRNA (PMID 20693526, 20693526)
- Pregnenolone Carbonitrile promotes the reaction [Phenobarbital results in increased expression of CYP2B10 mRNA] (PMID 33398415)
- HNF4A gene mutant form inhibits the reaction [Pregnenolone Carbonitrile results in increased expression of CYP2C29 mRNA] (PMID 38810120)
- NR1I2 protein promotes the reaction [Pregnenolone Carbonitrile results in increased expression of CYP2C37 mRNA] (PMID 22698814)
- NR1I2 gene mutant form inhibits the reaction [Pregnenolone Carbonitrile results in increased expression of CYP2C55 mRNA] (PMID 20371638)
- NR1I2 protein promotes the reaction [Pregnenolone Carbonitrile results in increased expression of CYP2C55 mRNA] (PMID 22698814)
- [1,4-bis(2-(3,5-dichloropyridyloxy))benzene co-treated with Pregnenolone Carbonitrile] results in increased expression of CYP3A11 mRNA (PMID 23626729)
- Endotoxins inhibits the reaction [Pregnenolone Carbonitrile results in increased expression of CYP3A11 mRNA] (PMID 15456840)
- HNF4A gene mutant form inhibits the reaction [Pregnenolone Carbonitrile results in increased expression of CYP3A11 mRNA] (PMID 38810120)
- Ketoconazole inhibits the reaction [Pregnenolone Carbonitrile results in increased expression of CYP3A11 mRNA] (PMID 16819505)
- Ketoconazole inhibits the reaction [Pregnenolone Carbonitrile results in increased expression of CYP3A11 protein] (PMID 16819505)
- Lipopolysaccharides inhibits the reaction [Pregnenolone Carbonitrile results in increased expression of CYP3A11 mRNA] (PMID 22466549)
- [Lithocholic Acid co-treated with Pregnenolone Carbonitrile] results in increased expression of CYP3A11 mRNA (PMID 20359477)
- [Lithocholic Acid co-treated with Pregnenolone Carbonitrile] results in increased expression of CYP3A11 protein (PMID 36804361)
- Metformin inhibits the reaction [Pregnenolone Carbonitrile results in increased expression of CYP3A11 mRNA] (PMID 21920351)
- NR1I2 gene mutant form inhibits the reaction [Pregnenolone Carbonitrile results in increased expression of CYP3A11 mRNA] (PMID 16819505)
- NR1I2 gene mutant form inhibits the reaction [Pregnenolone Carbonitrile results in increased expression of CYP3A11 protein] (PMID 16819505)
- NR1I2 protein affects the reaction [Pregnenolone Carbonitrile results in increased expression of CYP3A11 mRNA] (PMID 22496397, 39718591)
- NR1I2 protein promotes the reaction [Pregnenolone Carbonitrile results in increased expression of CYP3A11 mRNA] (PMID 16267138, 22698814)
- Okadaic Acid inhibits the reaction [Pregnenolone Carbonitrile results in increased expression of CYP3A11 mRNA] (PMID 15710363)
- [Phenobarbital co-treated with Pregnenolone Carbonitrile] results in increased expression of CYP3A11 mRNA (PMID 23626729, 33398415)
- Phenobarbital promotes the reaction [[Pregnenolone Carbonitrile co-treated with Diethylnitrosamine] results in increased expression of CYP3A11 mRNA] (PMID 33398415)
- phorbol-12-myristate inhibits the reaction [Pregnenolone Carbonitrile results in increased expression of CYP3A11 mRNA] (PMID 15710363)
- PPARGC1A protein promotes the reaction [Pregnenolone Carbonitrile results in increased expression of CYP3A11 mRNA] (PMID 21933665)
- [Pregnenolone Carbonitrile co-treated with Diethylnitrosamine] results in increased expression of CYP3A11 mRNA (PMID 33398415)
- [Pregnenolone Carbonitrile co-treated with NR1I2 protein] results in increased expression of CYP3A11 mRNA (PMID 22024132)
- Pregnenolone Carbonitrile inhibits the reaction [Pregnenolone Carbonitrile results in increased expression of CYP3A11 mRNA] (PMID 31388680)
- Pregnenolone Carbonitrile promotes the reaction [NR1I2 protein binds to CYP3A11 3' UTR] (PMID 20693526)
